Relations of Homo sapiens LINC01039 in Comparative Toxicogenomics Database, through Pathway Commons

LINC01039 is affected by aflatoxin B1 [PMID 30157460].